Reaction: tetrahydropteroyltri-L-glutamate + L-selenomethionine = L-selenohomocysteine + 5-methyltetrahydropteroyltri-L-glutamate
Mass and charge balanced.
Compounds:
- tetrahydropteroyltri-L-glutamate (MNXM1103841; chebi:58140), C29H33N9O12, charge -4, SMILES NC1=NC2=C(N[C@@H](CNC3=CC=C(C(=O)N[C@@H](CCC(=O)N[C@@H](CCC(=O)N[C@@H](CCC(=O)[O-])C(=O)[O-])C(=O)[O-])C(=O)[O-])C=C3)CN2)C(=O)N1
- L-selenomethionine (MNXM1676; chebi:62621), C5H11NO2Se, charge 0, SMILES C[Se]CC[C@H]([NH3+])C(=O)[O-]
- L-selenohomocysteine (MNXM733066; chebi:84850), C4H9NO2Se, charge 0, SMILES [NH3+][C@@H](CC[SeH])C(=O)[O-]
- 5-methyltetrahydropteroyltri-L-glutamate (MNXM733156; chebi:58207), C30H35N9O12, charge -4, SMILES CN1C2=C(N=C(N)NC2=O)NC[C@@H]1CNC1=CC=C(C(=O)N[C@@H](CCC(=O)N[C@@H](CCC(=O)N[C@@H](CCC(=O)[O-])C(=O)[O-])C(=O)[O-])C(=O)[O-])C=C1

The same reaction in each source database:
- KEGG: Selenohomocysteine + 5-Methyltetrahydropteroyltri-L-glutamate <=> L-Selenomethionine + Tetrahydropteroyltri-L-glutamate
- MetaCyc: seleno-L-homocysteine + 5-methyltetrahydropteroyl tri-L-glutamate => L-selenomethionine + tetrahydropteroyl tri-L-glutamate
- Rhea: L-selenohomocysteine + 5-methyltetrahydropteroyltri-L-glutamate = tetrahydropteroyltri-L-glutamate + L-selenomethionine
- ModelSEED: 5-Methyltetrahydropteroyltri-L-glutamate + Selenohomocysteine = Tetrahydropteroyltri-L-glutamate + Selenomethionine
- ModelSEED: 5-Methyltetrahydropteroyltri-L-glutamate + Selenohomocysteine = Selenomethionine + tetrahydropteroyl tri-L-glutamate
- VMH: Selenohomocysteine + 5-Methyltetrahydropteroyltri-L-Glutamate => selenomethionine + Tetrahydropteroyltri-L-Glutamate

Names: 5-methyltetrahydropteroyltri-L-glutamate:L-selenohomocysteine Se-methyltransferase; R09365; RXN-12730.c; methionine synthase; 5-methyltetrahydropteroyltriglutamate--homocysteine S-methyltransferase
EC numbers: 2.1.1.13 (methionine synthase); 2.1.1.14 (5-methyltetrahydropteroyltriglutamate--homocysteine S-methyltransferase)
Source identifiers: KEGG R09365, MetaCyc RXN-12730, Rhea 45016, ModelSEED rxn16206, ModelSEED rxn23136, VMH HMR_9575
MetaNetX MNXR112794
